beta-Glc-(1->4)-Kdo-(2->4)-Kdo-(2->6)-[lipid A] (Brucella) (cpd46236) in ModelSEED biochemistry

formula C138H250N4O43P2, charge -6, mass 2715.441; SMILES CCCCCCCCCCCCCCCC(=O)O[C@H](CCCCCCCCCCCCC)CC(=O)N[C@@H]1[C@@H](NC(=O)C[C@@H](CCCCCCCCC)OC(=O)CCCCCCCCCCCCCCC)[C@H](OC[C@H]2O[C@H](OP(=O)([O-])[O-])[C@H](NC(=O)C[C@@H](CCCCCCCCC)OC(=O)CCCCCCCCCCCCCCC)[C@@H](NC(=O)C[C@H](O)CCCCCCCCCCCCC)[C@@H]2O)O[C@H](CO[C@]2(C(=O)[O-])C[C@@H](O[C@]3(C(=O)[O-])C[C@@H](O[C@@H]4O[C@H](CO)[C@@H](O)[C@H](O)[C@H]4O)[C@@H](O)[C@@H]([C@H](O)CO)O3)[C@@H](O)[C@@H]([C@H](O)CO)O2)[C@H]1OP(=O)([O-])[O-]; InChIKey ZNWSQLDNXJOGBP-FDLHZYIASA-H

MetaCyc CPD2B4Q-28

Formed in:
- UDP-glucose + alpha-Kdo-(2->4)-alpha-Kdo-(2->6)-lipid A (Brucella) <=> UDP + H+ + beta-Glc-(1->4)-Kdo-(2->4)-Kdo-(2->6)-[lipid A] (Brucella) (rxn57919)
Consumed in:
- GDP-mannose + beta-Glc-(1->4)-Kdo-(2->4)-Kdo-(2->6)-[lipid A] (Brucella) <=> GDP + H+ + beta-Glc-(1->4)-Kdo-(2->4)-[alpha-Man-(1->5)]-Kdo-(2->6)-[lipid A] (Brucella) (rxn60464)